MNXR168595: reaction in the MetaNetX namespace

Reaction: octadecanoate + sphinganine = N-(octadecanoyl)-sphinganine + H2O
Mass and charge balanced.
Compounds:
- octadecanoate (MNXM236; chebi:25629), C18H35O2, charge -1, SMILES CCCCCCCCCCCCCCCCCC(=O)[O-]
- sphinganine (MNXM733692; chebi:57817), C18H40NO2, charge 1, SMILES CCCCCCCCCCCCCCC[C@@H](O)[C@@H]([NH3+])CO
- N-(octadecanoyl)-sphinganine (MNXM46084; chebi:67033), C36H73NO3, charge 0, SMILES CCCCCCCCCCCCCCCCCC(=O)N[C@@H](CO)[C@H](O)CCCCCCCCCCCCCCC
- H2O (WATER; mnx:WATER), H2O, charge 0, SMILES [H]O[H]

The same reaction in each source database:
- Rhea 45008: N-(octadecanoyl)-sphinganine + H2O = sphinganine + octadecanoate
